MNXR156118: Delta-3(Z)-Delta-2(E)-enoyl-CoA isomerase (10:3(3Z,6Z,9Z))

Reaction: (2E,6Z,9Z)-decatrienoyl-CoA = (3Z,6Z,9Z)-decatrienoyl-CoA
Not balanced or not checked.

The same reaction in each source database:
- BiGG ECOAI103_3Z6Z9Z_m (Delta-3(Z)-Delta-2(E)-enoyl-CoA isomerase (10:3(3Z,6Z,9Z))): (2E,6Z,9Z)-decatrienoyl-CoA = (3Z,6Z,9Z)-decatrienoyl-CoA
